MNXR167378: reaction in the MetaNetX namespace

Reaction: octanoyl-CoA (MNXM1093479) + a 1-acyl-sn-glycero-3-phosphoethanolamine (MNXM1107784) = 1-acyl-2-octanoyl-sn-glycero-3-phosphoethanolamine (MNXM146795) + CoA (MNXM727276)
Not balanced or not checked.
Compounds:
- octanoyl-CoA (MNXM1093479; chebi:57386), C29H46N7O17P3S, charge -4, SMILES CCCCCCCC(=O)SCCNC(=O)CCNC(=O)[C@H](O)C(C)(C)COP(=O)([O-])OP(=O)([O-])OC[C@H]1O[C@@H](N2C=NC3=C2N=CN=C3N)[C@H](O)[C@@H]1OP(=O)([O-])[O-]
- a 1-acyl-sn-glycero-3-phosphoethanolamine (MNXM1107784; chebi:64381), C6H13NO7P*, charge 0, SMILES [*]C(=O)OC[C@@H](O)COP(=O)([O-])OCC[NH3+]
- 1-acyl-2-octanoyl-sn-glycero-3-phosphoethanolamine (MNXM146795; chebi:75263), C14H27NO8P*, charge 0, SMILES [*]C(=O)OC[C@H](COP(=O)([O-])OCC[NH3+])OC(=O)CCCCCCC
- CoA (MNXM727276; chebi:57287), C21H32N7O16P3S, charge -4, SMILES CC(C)(COP(=O)([O-])OP(=O)([O-])OC[C@H]1O[C@@H](N2C=NC3=C2N=CN=C3N)[C@H](O)[C@@H]1OP(=O)([O-])[O-])[C@@H](O)C(=O)NCCC(=O)NCCS

The same reaction in each source database:
- Rhea 37775: a 1-acyl-sn-glycero-3-phosphoethanolamine + octanoyl-CoA = 1-acyl-2-octanoyl-sn-glycero-3-phosphoethanolamine + CoA
